4-allyl-8-ethyl-7,8-dihydro-2-(3-methoxy-1-methyl-1H-pyrazol-5-yl)-1H-imidazo(2,1-i)purin-5(4H)-one
Homo sapiens, Comparative Toxicogenomics Database, MeSH C561636

Interactions in context:
- 4-allyl-8-ethyl-7,8-dihydro-2-(3-methoxy-1-methyl-1H-pyrazol-5-yl)-1H-imidazo(2,1-i)purin-5(4H)-one analog inhibits the reaction [MRE 3008-F20 binds to ADORA3 protein] (PMID 21675777)
